# The Nucleotide-sensitive Anion-selective Channel, ICln (ICln) Family (TC 1.A.47)

Transporter Classification Database family. Class 1: Channels/Pores; subclass 1.A: α-Type Channels.

ICln is a multifunctional protein in animals that is essential for cell volume regulation. It is found in the cytosol and is associated with the cell membrane. It is also a methylosome (a 20 S complex) subunit. It may inhibit snRNP formation. It is called the chloride channel regulator, I(Cln), the Cl- channel, nucleotide-sensitive 1A protein, and the chloride ion current-inducer protein.

ICln participates in cell volume regulation by activation of a swelling-induced Cl- conductance pathway. Ion currents are activated during regulatory volume decrease after cell swelling. ICln reconstituted in artificial bilayers forms ion channels (Ritter et al., 2003). ICln is found in many cells and tissues of the mammal, but homologues are also found in C. elegans, D. melanogster, fungi, plants and protozoans. They are usually about 200 aas long.

Cell swelling causes ICln to redistribute from the cytosol to the cell membrane. Purified ICln, added to the extracellular medium or overexpression of farnesylated ICln leads to increased ion permeability in 3T3 fibroblasts. These channels are permeable to cations, organic osmolytes, and ATP in addition to inorganic anions. Hypotonicity induces aquaporin-2 internalization and cytosol-to membrane translocation of ICln in renal cells (Tamma et al. 2007).

The activity of ICln can be blocked by Cl- channel blockers and extracellular nucleotides. They are outward rectifying and inactivated at positive potentials. Activity is dependent on pH, Ca2+ and the lipid composition of the membrane.

The reaction catalyzed by ICln is:

small molecule (in) small molecule (out).